Complex: Guanosine monophosphate reductase 2
Organism: Homo sapiens
Complex Portal accession: CPX-2154
Also called: GMP reductase 2; GMPR2
Assembly: Homotetramer

Plays an important role in the conversion of nucleoside and nucleotide derivatives of guanine (G) to adenine (A) nucleotides, and the maintenance of the intracellular balance between G and A nucleotides. As one of the purine salvage enzymes, GMPR catalyzes the irreversible reductive deamination of GMP to IMP (GMP + 2 H+ + NADPH => IMP + NADP+ + NH4+) and participates in the re-utilization of free intracellular bases and purine nucleosides.

Properties: Tetramer composed of subunits adopting an (alpha/beta)8 barrel fold.

Gene Ontology: GMP reductase activity (GO:0003920); GMP catabolic process to IMP (GO:0006201); NADPH binding (GO:0070402); guanosine salvage (GO:0006179); GMP reductase complex (GO:1902560); GMP binding (GO:0019002)

Components:
1. GMPR2 (GMP reductase 2, UniProt Q9P2T1), 4 copies

EC: 1.7.1.7
Reactome: R-HSA-514630
PDB structures: 2A7R, 2BZN, 2C6Q
Evidence: physical interaction evidence used in manual assertion (ECO:0000353); intact:EBI-9005496